Phosphorus Compound Metabolism

ModelSEED biochemistry holds 29 reactions in this class.

Broader classes: Inorganic Nutrient Metabolism; Degradation/Utilization/Assimilation

Narrower classes: ; glyphosate degradation; Methylphosphonate Degradation

Pathways whose reactions all fall in this class (12):
- (aminomethyl)phosphonate degradation (8 reactions)
- 2-aminoethylphosphonate degradation I (3 reactions)
- 2-aminoethylphosphonate degradation II (2 reactions)
- 2-aminoethylphosphonate degradation III (2 reactions)
- diethylphosphate degradation (2 reactions)
- glyphosate degradation I (1 reactions)
- glyphosate degradation II (1 reactions)
- glyphosate degradation III (7 reactions)
- methylphosphonate degradation I (5 reactions)
- methylphosphonate degradation II (6 reactions)
- phosphate acquisition (1 reactions)
- phosphonoacetate degradation (1 reactions)